# RNF41
Type: protein
Organism: Homo sapiens
Identifier: Q9H4P4
Protein name: E3 ubiquitin-protein ligase NRDP1

Curated causal relations that act on it:
USP8 (Ubiquitin carboxyl-terminal hydrolase 8) stabilizes RNF41 by deubiquitination.
  Evidence (PMID 23750007; Homo sapiens, HEK-293T cell): Ubiquitin-specific protease 8 (USP8), an RNF41-interacting deubiquitylating enzyme (DUB) stabilizes RNF41 and is involved in trafficking of various transmembrane proteins.

Ub:E2 (complex: E2 conjugating enzyme, Ubiquitin) up-regulates the activity of RNF41 by ubiquitination.
  Evidence (PMID 34199813; Homo sapiens): The ubiquitination process is mediated sequentially by three classes of enzymes consisting of a Ub-activating enzyme E1, a Ub-conjugating enzyme E2, and a Ub ligase E3. Ub is first activated by E1 in an adenosine 5′-triphosphate (ATP)-dependent manner t